FRMD6 (Homo sapiens): relations recorded in Comparative Toxicogenomics Database
This database curates links between chemicals and genes. Its gene-to-gene pairs are inferred by rule, often only because both genes are linked to the same chemical, so the cited papers may not show a direct effect.

FRMD6 has its expression controlled by NOG [PMID 27188386]; TGFB1 [PMID 30165855].
FRMD6 is affected by (-)-epigallocatechin 3-gallate [PMID 22079256]; 17beta-estradiol [PMID 20660070, 30165855]; 2-palmitoylglycerol [PMID 37199045]; 4,4'-sulfonyldiphenol [PMID 31601247]; Copper [PMID 20971185]; Enterolactone [PMID 19167446]; FR900359 [PMID 37730182]; N(alpha)-methyl-L-tryptophan [PMID 31054353]; Nor-9-carboxy-delta9-THC [PMID 30521419]; Resveratrol [PMID 19167446]; acrolein [PMID 32699268, 32845096]; afimoxifene [PMID 21233418]; aflatoxin B1 [PMID 20106945, 27153756]; all-trans-retinoic acid [PMID 23724009]; alpha-pinene [PMID 32699268]; aristolochic acid A [PMID 33212167]; arsenite(3-) [PMID 22959463]; benzo[a]pyrene [PMID 20106945, 21569818, 27901495, 32234424]; benzo[a]pyrene diol epoxide I [PMID 19150397]; bis(2-ethylhexyl) phthalate [PMID 31163220]; bisphenol A [PMID 31601247]; butanal [PMID 26079696]; caffeine [PMID 35688186]; carbamazepine [PMID 25979313]; cisplatin [PMID 27392435].
FRMD6 is affected by cobalt dichloride [PMID 19320972]; copper(II) sulfate [PMID 19549813]; coumestrol [PMID 19167446]; crocidolite asbestos [PMID 18687144]; cyclosporin A [PMID 19770486, 20106945, 25562108, 27989131]; dorsomorphin [PMID 27188386]; doxorubicin [PMID 29803840]; estrogen [PMID 21233418]; ethylparaben [PMID 37690743]; formaldehyde [PMID 23649840]; fulvestrant [PMID 31601247]; ozone [PMID 32699268, 32845096]; paracetamol [PMID 21420995, 25704631, 29067470, 33387578]; phenylmercury acetate [PMID 26272509, 27188386]; potassium chromate [PMID 22079256]; potassium dichromate [PMID 23718831]; progesterone [PMID 20660070]; silicon dioxide [PMID 25895662]; valproic acid [PMID 17292431, 25979313, 29154799]; volatile organic compound [PMID 32699268].